Text mining of the figure suggests these Homo sapiens genes: ADA, ACSL4, LPCAT3, SLC3A2, GPX4, TFRC, NCOA4
Text mining of the figure suggests these Mus musculus genes: Ada, Acsl4, Lpcat3, Slc3a2, Gpx4, Tfrc, H20, Ncoa4

Caption: Schematic view of the molecular pathways of ferroptosis regulation. Three main metabolic pathways are GSH/GPX4 pathway, lipid peroxidation and iron metabolism pathways. Ferroptosis is initiated by the suppression of system Xc− and depletion of GSH, or inhibition of GPX4, which results in cell death. Lipid ROS is in charge of the process of ferroptosis. The peroxidation of PUFAs is identified as a vital contributor. Excess iron is the basis for ferroptosis execution. In addition, the latest researches have revealed that the FSP1-CoQ10-NAD(P)H pathway with its unique mechanistic properties engages in ferroptosis. AA: Arachidonic acid, ACSL4: Acyl-CoA Synthetase Long Chain Family Member 4), AdA: Adrenoyl, DMT1: Divalent metal transporter 1, FSP1: Ferroptosis suppressor protein 1, FPN1: Ferroportin 1, GPX4: Glutathioneperoxidase 4, GSH: glutathione, GSSG: Oxidized GSH; LPCAT3: Lysophosphatidylcholine acyltransferase 3, lipoxygenases: LOXs, NCOA4: Nuclear receptor coactivator 4, GR: Glutathione reductase. PL: Phospholipids, Tf: Transferrin.
Paper: The Regulatory Effects and the Signaling Pathways of Natural Bioactive Compounds on Ferroptosis. Shenshen Zhang, et al. Foods. 2021 Dec;10(12):2952. PMC8700948, F1
Pathway figure: Regulatory Effects and the Signaling Pathways of Natural Bioactive Compounds on Ferroptosis
